KEGG pathway diagram including the 11 oxidative phosphorylation system (OXPHOS) genes selected by microarray analysis
Mitochondrial dysregulation and oxidative stress in patients with chronic kidney disease. Simona Granata, et al. BMC Genomics. 2009;10:388-388. PMC2737002, F3

KEGG pathway diagram including the 11 oxidative phosphorylation system (OXPHOS) genes selected by microarray analysis. In the upper part are shown the five respiratory chain complexes with the corresponding E.C. numbers. In the bottom part, as rectangles, are indicated the subunits of each respiratory chain complex. The subunits encoded by genes selected by microarray analysis are shown by colored (pink shaded) rectangles.
